Metabolic pathways for anabolism and catabolism of DAG in model yeast Saccharomyces cerevisiae
Diacylglycerol metabolism and homeostasis in fungal physiology. Sudipta Mondal, et al. FEMS Yeast Res. 2024;24(NA). PMC11631473, F2

(A) Metabolic pathways for anabolism and catabolism of DAG in model yeast Saccharomyces cerevisiae. Major lipid metabolites are highlighted in blue boxes and the enzymes are represented in pink font. Green and red arrows indicate multiple anabolic and catabolic pathways, respectively, that converge on DAG. CDP-DAG, Cytidine diphosphate diacylglycerol; CoA, Coenzyme A; Lyso-PA, Lysophosphatidic acid; Inositol phosphoceramide, IPC; and Mannosyl-di-(inositol­phosphoryl)-ceramide, M(IP)2C. (B) DAG as the central metabolite at the crossroad of cell growth (membrane biogenesis) and energy storage (TAG-based LD production). Enzymes involved in the processes are indicated in blue

Possible Homo sapiens genes, matched automatically to the figure's text: MAG, FAT1, PC
